Scheme of the flavonoid pathway leading to synthesis of anthocyanins, flavonols, and PAs
The Grapevine Transcription Factor VvMYBPA1 Regulates Proanthocyanidin Synthesis during Fruit Development. Jochen Bogs, et al. Plant Physiol. 2007 Mar;143(3):1347-1361. PMC1820911, Figure 1

Scheme of the flavonoid pathway leading to synthesis of anthocyanins, flavonols, and PAs. The enzymes involved in the pathway are shown as follows: CHS, chalcone synthase; CHI, chalcone isomerase; F3′H, flavonoid-3′-hydroxylase; F3′5′H, flavonoid-3′,5′-hydroxylase; F3H, flavanone-3β-hydroxylase; DFR, dihydroflavonol-4-reductase; LDOX, leucoanthocyanidin dioxygenase; FLS, flavonol synthase; LAR, leucoanthocyanidin reductase; ANR, anthocyanidin reductase; and UFGT, UDP-Glc:flavonoid-3-O-glucosyltransferase. The F3′H and F3′5′H enzymes, which hydroxylate flavanones and dihydroflavonols, were omitted to clarify the scheme of the flavonoid pathway (see ). Note that Arabidopsis lacks LAR.

Text mining of the figure suggests these Homo sapiens genes: PTPRF, LYST
